MNXR168970: butanoyl-CoA dehydrogenase complex (NAD(+), ferredoxin)

Reaction: 2 oxidized [2Fe-2S]-[ferredoxin] + 2 NADH + (2E)-butenoyl-CoA = 2 reduced [2Fe-2S]-[ferredoxin] + butanoyl-CoA + 2 NAD(+)
Not balanced or not checked.
Compounds:
- oxidized [2Fe-2S]-[ferredoxin] (MNXM1089881; rheaG:10000)
- NADH (MNXM10; chebi:57945), C21H27N7O14P2, charge -2, SMILES NC(=O)C1=CN([C@@H]2O[C@H](COP(=O)([O-])OP(=O)([O-])OC[C@H]3O[C@@H](N4C=NC5=C4N=CN=C5N)[C@H](O)[C@@H]3O)[C@@H](O)[C@H]2O)C=CC1
- (2E)-butenoyl-CoA (MNXM1363936; chebi:57332), C25H36N7O17P3S, charge -4, SMILES C/C=C/C(=O)SCCNC(=O)CCNC(=O)[C@H](O)C(C)(C)COP(=O)([O-])OP(=O)([O-])OC[C@H]1O[C@@H](N2C=NC3=C2N=CN=C3N)[C@H](O)[C@@H]1OP(=O)([O-])[O-]
- reduced [2Fe-2S]-[ferredoxin] (MNXM1089882; rheaG:10001)
- butanoyl-CoA (MNXM1104300; chebi:57371), C25H38N7O17P3S, charge -4, SMILES CCCC(=O)SCCNC(=O)CCNC(=O)[C@H](O)C(C)(C)COP(=O)([O-])OP(=O)([O-])OC[C@H]1O[C@@H](N2C=NC3=C2N=CN=C3N)[C@H](O)[C@@H]1OP(=O)([O-])[O-]
- NAD(+) (MNXM8; chebi:57540), C21H26N7O14P2, charge -1, SMILES NC(=O)C1=CC=C[N+]([C@@H]2O[C@H](COP(=O)([O-])OP(=O)([O-])OC[C@H]3O[C@@H](N4C=NC5=C4N=CN=C5N)[C@H](O)[C@@H]3O)[C@@H](O)[C@H]2O)=C1
EC numbers: 1.3.1.109 (butanoyl-CoA dehydrogenase complex (NAD(+), ferredoxin))

The same reaction in each source database:
- Rhea 46960: butanoyl-CoA + 2 reduced [2Fe-2S]-[ferredoxin] + 2 NAD(+) = (2E)-butenoyl-CoA + 2 oxidized [2Fe-2S]-[ferredoxin] + 2 NADH
